Novobiocin biosynthesis in Acinetobacter baumannii ATCC 19606 = CIP 70.34 = JCM 6841
Subsystem of Curated model of A. baumannii ATCC 19606 (BioModels MODEL2406250008), a genome-scale metabolic model of Acinetobacter baumannii ATCC 19606 = CIP 70.34 = JCM 6841. It holds 2 reactions and 4 genes.

- Prephenate + NAD+ => 3-(4-Hydroxyphenyl)pyruvate + CO2 + NADH + H+ in the cytoplasm. Prephenate:NAD+ oxidoreductase(decarboxylating) (EC 1.3.1.12), encoded by PROKKA_02351.
- 3-(4-Hydroxyphenyl)pyruvate + L-Glutamate <=> 2-Oxoglutarate + L-Tyrosine in the cytoplasm. L-tyrosine:2-oxoglutarate aminotransferase (EC 2.6.1.1, 2.6.1.5, 2.6.1.9, 2.6.1.57), encoded by PROKKA_00510 or PROKKA_02062 or PROKKA_01033.